A compound

Properties
- Formula: C20H40O3
- Exact mass: 328.2977
- Mol weight: 328.5298

Reactions
- this compound + Oxygen <=> 2-Oxophytanate + Hydrogen peroxide (R07151, EC 1.1.3.27)

Classification
- Lipids > PR  Prenol lipids > PR01 Isoprenoids > PR0104 C20 isoprenoids (diterpenes) > PR010401 Acyclic diterpenoids

The compound described above: L-2-Hydroxyphytanate
KEGG compound C02982

Cross-references
- PubChem: 5891
- ChEBI: 18164
- LIPIDMAPS: LMPR0104010015
- NIKKAJI: J2.740.307G
